Pathway figure: KEGG Isoflavonoid Biosynthesis Pathway (gmx00943) showing the mapped DEGs from PI 561310 at 10-DPI
Paper: Dynamic transcriptomic responses to soybean cyst nematode infection in soybean genotypes with contrasting resistance profiles. Nour Nissan, et al. Front Plant Sci. 2025;16(NA). PMC12408572, F5

Caption: KEGG Isoflavonoid Biosynthesis Pathway (gmx00943) showing the mapped DEGs from PI 561310 at 10-DPI. Pink boxes represent the presence of mapped upregulated genes. Yellow highlighting specifies reaction flow in which flavonoid biosynthesis pathway products liquiritigenin and naringenin is used to produce isoflavone compounds glycitein, genistein and daidzein. Blue highlighting specifies reaction flow where daidzein is used to produce glyceollins
